Candidate Homo sapiens genes, from OCR of the figure and alias matching: PTEN, FAS, FOXO3, BID, BAD

Caption: Curcumin, as a multitarget compound, induces apoptosis and cell cycle arrest in neuroblastoma (NB) cells through the modulation of PTEN–Akt, NF-κB, and p53 signaling; mitochondrial dysfunction; and caspase activation. (A) Intracellular signaling mechanisms within NB cells favor proliferation. The proliferative Akt, NF-κB, and ERK 1/2 pathways, as well as the antiapoptotic Bcl-2 and Survivin proteins, are active and upregulated. Apoptotic signals via mitochondrial dysfunction, cytochrome c release, p53, and caspases are downregulated. Cyclin-dependent kinase inhibitors (p21 and p27) are inactive, allowing for cell cycle progression. (B) Curcumin modulates intracellular signaling in NB cells in favor of apoptosis and cell cycle arrest. Curcumin upregulates PTEN, which in turn downregulates Akt and NF-κB and upregulates FOXO3a and Fas pathway signaling. Moreover, curcumin-induced ROS generation elevates intracellular ROS levels and supports both FOXO3a and p53nsignaling. Together, p53n, Fas pathway, and Akt signaling, along with mitochondrial membrane potential (MMP) depolarization, promote the release of cytochrome c from the mitochondria into the cytosol, where it supports caspase activation. Mitochondrial dysfunction also involves the downregulation of Hsp60, which ultimately leads to the downregulation of Survivin—a protein that ordinarily inhibits caspase activity. Caspase 3 cleaves PARP-1, causing apoptosis, while FOXO3a and p53 activate cyclin-dependent kinase inhibitors, which induce cell cycle arrest.
Paper: Curcumin’s Beneficial Effects on Neuroblastoma: Mechanisms, Challenges, and Potential Solutions. Kevin Zhai, et al. Biomolecules. 2020 Nov;10(11):1469. PMC7690450, F2
Pathway figure: Curcumin, as a multitarget compound, induces apoptosis and cell cycle arrest in neuroblastoma (NB) cells through the modulation of PTEN–Akt, NFKB, and p53 signaling; mitochondrial dysfunction; and caspase activation
